Reaction: Psicopyranose [side 1] + H(+) [side 1] + ADP [side 1] + phosphate [side 1] = Psicopyranose [side 2] + ATP [side 1] + H2O [side 1]
Mass and charge balanced. Transport between compartments.
Compounds:
- Psicopyranose (MNXM1372105; chebi:187912), C6H12O6, charge 0, SMILES OCC1(O)OC[C@@H](O)[C@@H](O)[C@H]1O
- H(+) (MNXM1; mnx:PROTON), H, charge 1, SMILES [H+]
- ADP (MNXM40333; chebi:456216), C10H12N5O10P2, charge -3, SMILES NC1=NC=NC2=C1N=CN2[C@@H]1O[C@H](COP(=O)([O-])OP(=O)([O-])[O-])[C@@H](O)[C@H]1O
- phosphate (MNXM9; chebi:43474), HO4P, charge -2, SMILES [H]OP(=O)([O-])[O-]
- ATP (MNXM3; chebi:30616), C10H12N5O13P3, charge -4, SMILES NC1=NC=NC2=C1N=CN2[C@@H]1O[C@H](COP(=O)([O-])OP(=O)([O-])OP(=O)([O-])[O-])[C@@H](O)[C@H]1O
- H2O (WATER; mnx:WATER), H2O, charge 0, SMILES [H]O[H]

The same reaction in each source database:
- ModelSEED: H2O [inside] + ATP [inside] + D-Psicose [outside] = ADP [inside] + Phosphate [inside] + H+ [inside] + D-Psicose [inside]
- VMH: Water [cytosol] + ATP [cytosol] + D-Psicose [extracellular] => h [cytosol] + ADP [cytosol] + hydrogenphosphate [cytosol] + D-Psicose [cytosol]
- VMH: Water [cytosol] + ATP [cytosol] + D-Psicose [periplasm] => h [cytosol] + ADP [cytosol] + hydrogenphosphate [cytosol] + D-Psicose [cytosol]

Names: monosaccharide-transporting ATPase; 3.6.3.17-RXN.ce.metaexp.PSICOSE_PSICOSE; ATP phosphohydrolase (monosaccharide-importing)
EC numbers: 3.6.3.17 (Transferred entry: 7.5.2.8)
Source identifiers: ModelSEED rxn18473, VMH PSICSabc, VMH PSICSabcpp
MetaNetX MNXR174793
